Vitamin A
Bos taurus, Comparative Toxicogenomics Database, MeSH D014801

Vitamin A results in increased expression of mRNA:
- CYP26A1, RARB (PMID 16230703)

Vitamin A affects the expression of mRNA:
- CYP2B6 (PMID 16230703)

Interactions in context:
- [Vitamin A co-treated with RLBP1 protein] binds to NHERF1 protein (PMID 16553463)
- 1,10-phenanthroline inhibits the reaction [RPE65 protein affects the metabolism of Vitamin A] (PMID 16319067)
- 2,2'-Dipyridyl inhibits the reaction [RPE65 protein affects the metabolism of Vitamin A] (PMID 16319067)
- ferric sulfate inhibits the reaction [1,10-phenanthroline inhibits the reaction [RPE65 protein affects the metabolism of Vitamin A]] (PMID 16319067)
- RPE65 protein affects the metabolism of Vitamin A (PMID 16319067)
- STRA6 protein results in increased uptake of Vitamin A (PMID 17255476)

Effects on cell and tissue processes:
- Vitamin A affects positive regulation of male gonad development, in Genitalia, Male (PMID 24897786)
